KEGG “cell cycle” pathway relevant to NRF1 target genes
Pathway Analysis of ChIP-Seq-Based NRF1 Target Genes Suggests a Logical Hypothesis of their Involvement in the Pathogenesis of Neurodegenerative Diseases. Jun-ichi Satoh, et al. Gene Regul Syst Bio. 2013;7:139-152. PMC3825669, F3

KEGG “cell cycle” pathway relevant to NRF1 target genes. Entrez Gene IDs of 2,470 NRF1 target genes were imported into the Functional Annotation tool of DAVID. It extracted the KEGG “Cell cycle” pathway (hsa04110) as the second rank significant pathway as listed in . NRF1 target genes are highlighted by orange.

Candidate Homo sapiens genes, from OCR of the figure and alias matching: SMC3, STAG1, STAG2, RAD21, E2F4, SMAD4, MDM2, SKP2, CDC20, BUB1, BUB3, PCNA, CDC25B, CDC25A, C6, CDK2, CDK7, CDK1, APC, CDC6, MYT1, CDH1, ORC1, ORC2, ORC3, ORC5, ORC6
